Complex: Nkx3.2-SMAD1-SMAD4-HDAC-Sin3A complex
Species: Mus musculus
Database: CORUM
Description: Complex formation is enhanced in the presence of BMP signalling. HDAC activity is necessary for transcriptional repression of Nkx3.2.
Functions: DNA topological change; negative regulation of transcription, DNA-templated; protein deacetylation; transmembrane receptor protein serine/threonine kinase signaling pathway; chromosome organization; nucleus
Cell line: COS cells
Purification: anti tag coimmunoprecipitation
Reference: PMID 14612411

Subunits (7):
- Nkx3-2 (NK3 homeobox 2): Homeobox protein Nkx-3.2
- Rbbp4 (retinoblastoma binding protein 4, chromatin remodeling factor): Histone-binding protein RBBP4
- Rbbp7 (retinoblastoma binding protein 7, chromatin remodeling factor): Histone-binding protein RBBP7
- Sin3a (SIN3 transcription regulator family member A): Paired amphipathic helix protein Sin3a
- Hdac1 (histone deacetylase 1): Histone deacetylase 1
- Smad1 (SMAD family member 1): Mothers against decapentaplegic homolog 1
- Smad4 (SMAD family member 4): Mothers against decapentaplegic homolog 4
